Curated chemical-gene interactions, Comparative Toxicogenomics Database
Organism: Rattus norvegicus

Interactions in context:
- the compound inhibits the reaction [Melatonin results in increased secretion of AMY2A3 protein] (PMID 15009505)
- the compound inhibits the reaction [8-sulfocholecystokinin octapeptide results in increased expression of FOS protein] (PMID 9372230)

Compound: Devazepide (MeSH D020109)
